Gluconeogenesis in Mycobacterium tuberculosis (strain F11)

Class: Carbohydrate biosynthesis

Member: Fructose-1,6-bisphosphatase class 2, gene glpX (TBFG_11120), UniProt A5WLC4, EC 3.1.3.11
  beta-D-fructose 1,6-bisphosphate + H2O = beta-D-fructose 6-phosphate + phosphate [RHEA:11064]
  Cofactors: Mn(2+)
  Location: Cytoplasm
